Reaction: 1-20:5(5Z,8Z,11Z,14Z,17Z)-2-lysophosphatidylcholine + (6Z,9Z,12Z)-octadecatrienoate = Phosphatidylcholine(20:5(5Z,8Z,11Z,14Z,17Z)/18:3(6Z,9Z,12Z)) + H2O
Not balanced or not checked.
Compounds:
- 1-20:5(5Z,8Z,11Z,14Z,17Z)-2-lysophosphatidylcholine (MNXM1091654; biggM:1agpc205)
- (6Z,9Z,12Z)-octadecatrienoate (MNXM3995; chebi:32391), C18H29O2, charge -1, SMILES CCCCC/C=C\C/C=C\C/C=C\CCCCC(=O)[O-]
- Phosphatidylcholine(20:5(5Z,8Z,11Z,14Z,17Z)/18:3(6Z,9Z,12Z)) (MNXM1093801; biggM:pc205n3183n6)
- H2O (WATER; mnx:WATER), H2O, charge 0, SMILES [H]O[H]

The same reaction in each source database:
- BiGG: H+ + Gamma-linolenic acid + 1-20:5(5Z,8Z,11Z,14Z,17Z)-2-lysophosphatidylcholine = H2O H2O + Phosphatidylcholine(20:5(5Z,8Z,11Z,14Z,17Z)/18:3(6Z,9Z,12Z))

Names: Phospholipase A2 (20:5(5Z,8Z,11Z,14Z,17Z)/18:3(6Z,9Z,12Z)) (phosphatidylcholine)

Source identifiers: BiGG PLA2PC_EPA_GLNA_c
MetaNetX MNXR160864
